Automatic matches of the figure's words to Homo sapiens gene names (unchecked): PGD, PFKM, AGL, GAPDH, ENO2, PKM, PDHA1, DLAT, DLD, PDC, IDH3A, OGDH, DLST, ECHS1, ACO1, IDH1, GLUL

Caption: Summarized metabolic pathways influenced by the experimental treatments. Glycolysis is represented in gray, glycogenolysis in purple, pentose phosphate pathway in pink, oxidative decarboxylation of pyruvate to form acetyl-CoA in green, citrate cycle in yellow, cytoplasmic conversion of citrate into α-ketoglutarate in blue, glutamine synthesis in orange, and fatty acid degradation in red. Proteins inside orange squares were exclusively expressed in MR or were more abundant in MR compared to RM. Proteins inside blue squares were exclusively expressed in RM or were more abundant in RM compared to MR. α-KGDH: α- ketoglutarate dehydrogenase complex; ACAT1: acetoacetyl-CoA thiolase; ACO1: aconitase 1; AGL: glycogen debranching enzyme; DLAT: dihydrolipoyl transacetylase; DLD: dihydrolipoamide dehydrogenase; DLST: dihydrolipoyllysine-residue succinyltransferase; ECHS1: enoyl CoA hydratase, short chain 1; ENO2: enolase 2; GAPDH: glyceraldehyde-3-phosphate dehydrogenase; GLUL: glutamine synthetase; IDH1: isocitrate dehydrogenase 1; IDH3A: isocitrate dehydrogenase 3 catalytic subunit alpha; OGDH: 2-oxoglutarate dehydrogenase; PDC: pyruvate dehydrogenase complex; PDHA1: pyruvate dehydrogenase E1 subunit alpha 1; PFKM: phosphofructokinase; PGD: 6-phosphogluconate dehydrogenase; PKM: pyruvate kinase; TPI1: triosephosphate isomerase.
Paper: Impact of Maternal Feed Restriction at Different Stages of Gestation on the Proteomic Profile of the Newborn Skeletal Muscle. Thaís Correia Costa, et al. Animals (Basel). 2022 Apr;12(8):1011. PMC9031497, F4
Pathway figure: Impact of Maternal Feed Restriction at Different Stages of Gestation on the Proteomic Profile of the Newborn Skeletal Muscle
